3-(4-chlorophenyl)-1-methylurea (cpd39188) in ModelSEED biochemistry

formula C8H9ClN2O, charge 0; SMILES CNC(=O)Nc1ccc(Cl)cc1; InChIKey XOXCBXRQHPLFNA-UHFFFAOYSA-N

Synonyms: N'-(4-chlorophenyl)-N-methylurea; monuron-monodemethyl

MetaCyc CPD-23276; ChEBI 157703

Formed in:
- O2 + 2 H+ + Monuron + 2 reduced [2Fe-2S]-[ferredoxin] <=> H2O + Formaldehyde + 3-(4-chlorophenyl)-1-methylurea + 2 oxidized [2Fe-2S]-[ferredoxin] (rxn55946)
- O2 + 2 H+ + Monuron + 2 Reduced-ferredoxins <=> H2O + Formaldehyde + 2 Oxidized-ferredoxins + 3-(4-chlorophenyl)-1-methylurea (rxn57650)